Isocitrate dehydrogenase 3 (NAD+) alpha (gene IDH3A, UniProt Q148J8, BMDBP01100)

Organism: Bos taurus
Type: enzyme
General function: Energy production and conversion

Associated metabolites
NADH